Cx25
Class: ion channel
Family: Connexins and Pannexins
Genes: human GJB7

Ligands:
- Endogenous: Ca2+ (inhibitor, non-selective; human; blocked by raising external Ca2+)
- Approved drug: flufenamic acid (inhibitor, non-selective; human)
- carbenoxolone (inhibitor, non-selective; human)
- octanol (inhibitor, non-selective; human)